Pathway: L-threonine biosynthesis
Organism: Staphylococcus aureus (strain Newman)

Class: Amino-acid biosynthesis

Sub-pathway: L-threonine from L-aspartate
Step 4 of 5: Homoserine kinase, gene thrB (NWMN_1242), UniProt A6QGN2, EC 2.7.1.39
  L-homoserine + ATP = O-phospho-L-homoserine + ADP + H(+) [RHEA:13985]
  Location: Cytoplasm
  Function: Catalyzes the ATP-dependent phosphorylation of L-homoserine to L-homoserine phosphate.
  Evidence for the pathway: by sequence model
